Curated chemical-gene interactions, Comparative Toxicogenomics Database
Organism: Homo sapiens

Interactions in context:
- the compound analog binds to and results in decreased activity of ALK protein (PMID 22564207)

Compound: 2,4-diaminopyridine (MeSH C026805)
